Type: protein
Organism: Homo sapiens

Targets:
[this protein] up-regulates the quantity of D-serine (small molecule) by chemical modification. PMID 12393813
[this protein] up-regulates the quantity of pyruvate (small molecule) by chemical modification. PMID 12393813

Regulator: SRR
Identifier: Q9GZT4
Protein name: Serine racemase